Reaction: 4-hydroxybenzoate + Flavin + H2O = benzoate + Reduced flavin + O2
Not balanced or not checked.
Compounds:
- 4-hydroxybenzoate (MNXM164; chebi:17879), C7H5O3, charge -1, SMILES O=C([O-])C1=CC=C(O)C=C1
- Flavin (MNXM729101; seedM:cpd11630), C12H9N4O2*, charge 0, SMILES [*]N1C2=CC(C)=C(C)C=C2N=C2C(=O)NC(=O)N=C21
- H2O (WATER; mnx:WATER), H2O, charge 0, SMILES [H]O[H]
- benzoate (MNXM217; chebi:16150), C7H5O2, charge -1, SMILES O=C([O-])C1=CC=CC=C1
- Reduced flavin (MNXM728242; seedM:cpd21035), C12H11N4O2*, charge 0, SMILES [*]N1C2=CC(C)=C(C)C=C2NC2C(=O)NC(=O)N=C21
- O2 (MNXM735438; chebi:15379), O2, charge 0, SMILES O=O

The same reaction in each source database:
- ModelSEED: O2 + Benzoate + Reduced flavin = H2O + H+ + 4-Hydroxybenzoate + Flavin

Names: benzoate 4-monooxygenase
EC numbers: 1.14.14.92 (benzoate 4-monooxygenase)
Source identifiers: ModelSEED rxn45973
MetaNetX MNXR186613
